TrbB protein
KEGG ortholog K12228
Symbol: trbB

Functional classification
  KEGG Orthology (KO) > Brite Hierarchies > Protein families: signaling and cellular processes > Secretion system
  Secretion system > Type IV secretion system > Icm/Dot secretion system protein

Cross-references
  TC: 3.A.7.10.1

References
  Furuya N and Komano T. Nucleotide sequence and characterization of the trbABC region of the IncI1 Plasmid R64: existence of the pnd gene for plasmid maintenance within the transfer region. J Bacteriol 178:1491-7 (1996) PMID:8626273
